Possible Homo sapiens genes, matched automatically to the figure's text: MIR372, PTEN, MTOR, MYC, FAS, MIR921, MIR424

Caption: miRNA network regulating cancer metabolism. The shift to aerobic glycolysis in cancer cells may be driven or enhanced by miRNAs via regulation of signaling pathways and/or transcription factors. miRNAs could regulate cell metabolism by modulating the expression of glucose transporters (GLUTs), enzymes involved in glycolysis, the TCA cycle and lipid synthesis plus their storage in lipid droplets (LDs). The activation of the PI3K/AKT/mTOR pathway or HIF-and MYC-dependent transcription by means of the suppression of inhibitory miRNAs or the upregulation of oncogenic miRNAs supports increased glycolysis and inhibits the TCA cycle. Conversely, AMPK signaling inhibits mTOR, and p53 suppresses glycolysis and increases mitochondrial metabolism.
Paper: MicroRNA in Metabolic Re-Programming and Their Role in Tumorigenesis. Marco Tomasetti, et al. Int J Mol Sci. 2016 May;17(5):754. PMC4881575, Figure 1
Pathway figure: miRNA network regulating cancer metabolism
